An enzyme

Reaction:
cis-2-chloro-4-carboxymethylenebut-2-en-1,4-olide = trans-2-chloro-4-carboxymethylenebut-2-en-1,4-olide

Reactions in KEGG:
cis-2-Chloro-4-carboxymethylenebut-2-en-1,4-olide <=> trans-2-Chloro-4-carboxymethylenebut-2-en-1,4-olide (R04576)

Substrates:
cis-2-chloro-4-carboxymethylenebut-2-en-1,4-olide

Products:
trans-2-chloro-4-carboxymethylenebut-2-en-1,4-olide

Pathways:
Chlorocyclohexane and chlorobenzene degradation (map00361)
Metabolic pathways (map01100)
Microbial metabolism in diverse environments (map01120)

The enzyme described above: 2-chloro-4-carboxymethylenebut-2-en-1,4-olide isomerase
EC 5.2.1.10
Class: Isomerases > cis-trans-Isomerases > cis-trans Isomerases (only sub-subclass identified to date)
Systematic name: 2-chloro-4-carboxymethylenebut-2-en-1,4-olide cis-trans-isomerase
Also called: 2-chlorocarboxymethylenebutenolide isomerase; chlorodienelactone isomerase

History:
EC 5.2.1.10 created 1992

References:
Schwien U et al. Degradation of chlorosubstituted aromatic-compounds by Pseudomonas sp. strain-B13 - fate of 3,5-dichlorocatechol. Arch Microbiol 150:78-84 (1988)
